# TyrR regulon

Organism: Vibrio cholerae O1 biovar eltor str. N16961
Source: RegPrecise 3
Regulator type: Transcription factor
Regulation mode: activator (repressor)
Size: 11 genes in 6 operons
Method: comparative genomics reconstruction; positions are relative to the first gene's start codon

Regulated operons:
- COG0733. Site: GTGTAATTTTATTTTTACAC at -50 (score 5.7). Genes: COG0733 (VC1669): Predicted 4-Hydroxyphenylpyruvate transporter, SNF family.
- tyrP. Sites: GTGTAAATTATTAATTACAG at -168 (score 6.1); ATGTATAAAAGAGTTTACAC at -20 (score 5). Genes: tyrP (VCA0772): tyrosine-specific transport protein.
- phhA-phhB. Site: TTGTAAAATTATTGTTACAT at -34 (score 5.4). Genes: phhA (VCA0828): Phenylalanine-4-hydroxylase (EC 1.14.16.1); phhB (VCA0827): Pterin-4-alpha-carbinolamine dehydratase (EC 4.2.1.96).
- acsA. Site: ATGTAACAATAATTTTACAA at -144 (score 5.4). Genes: acsA (VCA0829): Acetoacetyl-CoA synthetase (EC 6.2.1.16).
- hpd-hmgA-hmgC-hmgB. Sites: AAGTAACAATATTGTTACAT at -256 (score 4.8); ATGTAATAAAATTGTTACCT at -86 (score 4.7). Genes: hpd (VC1344): 4-hydroxyphenylpyruvate dioxygenase (EC 1.13.11.27); hmgA (VC1345): Homogentisate 1,2-dioxygenase (EC 1.13.11.5); hmgC (VC1346): Fumarylacetoacetase (EC 3.7.1.2); hmgB (VC1347): Maleylacetoacetate isomerase (EC 5.2.1.2).
- aroF-tyrA. Sites: GTGTAATTTTTAATTTACAT at -135 (score 5.4); GTGTAAATAATAAATTACAG at -28 (score 6.3). Genes: aroF (VC0695): 2-keto-3-deoxy-D-arabino-heptulosonate-7-phosphate synthase (EC 2.5.1.54); tyrA (VC0696): Chorismate mutase I (EC 5.4.99.5) / Cyclohexadienyl dehydrogenase (EC 1.3.1.12)(EC 1.3.1.43).

Biological process: Aromatic amino acid metabolism
Effector: Tyrosine; Phenylalanine
Regulator family: TyrR
Regulator locus tag: VC1308
Regulog: TyrR - Vibrionales
